Reaction: ATP + Gsy2p <-> ADP + Gsy2p phosphorylated (SABIO-RK)

Saccharomyces cerevisiae: cyclin-dependent kinase (EC 2.7.11.22), PCL10 (P53124), PHO85 (P17157), GSY2 (P27472). Source: Substrate targeting of the yeast cyclin-dependent kinase Pho85p by the cyclin Pcl10p (PMID 10490639).
  - ATP + Gsy2p => Gsy2p phosphorylated + ADP; activated by Pcl10p; recombinant; 30 °C; Vmax 5.333e-07 M s^-1, concentration(ATP) 5e-05 M, concentration(Pcl10p) 2e-06 M, concentration(unknown compound) 5e-08 M, Km(Gsy2p) 1.5e-06 M, Vmax/Km(Gsy2p) 0.1833 s^-1, concentration(Gsy2p) 0 to 1.5e-05 M